Regulon: CD0652 regulon
Organism: Clostridium hiranonis DSM 13275
Source: RegPrecise 3
Regulator type: Transcription factor
Size: 3 genes in 1 operons
Method: comparative genomics reconstruction; positions are relative to the first gene's start codon
Biological process: Multidrug resistance; Multidrug efflux
Regulator family: GntR/Others
Regulator locus tag: CLOHIR_00432
Regulog: CD0652 - Clostridia-2

Regulated operons:
- CD0652-BH0652-BH0653. Sites: TTAAAAAATTGTGTATATAGTGTATATACAGTTGACAGA at -115 (score 6.6); TGTATATAGTGTATATACAGTTGACAGAATTTATATACA at -104 (score 6.5); GTTATTATGTGTATATAGATAATATATACAGTATATACA at -63 (score 7). Genes: CD0652 (CLOHIR_00432): Transcriptional regulator, GntR family; BH0652 (CLOHIR_00433): ABC-type multidrug transport system, ATPase component; BH0653 (CLOHIR_00434): ABC-type multidrug transport system, permease component.
